Cytosolic DNA-Sensing cGAS-STING Pathway in Liver Diseases
The Cytosolic DNA-Sensing cGAS-STING Pathway in Liver Diseases. Zhilei Wang, et al. Front Cell Dev Biol. 2021;9:717610. PMC8353273, F2

Regulation of the cGAS-STING pathway of cytosolic DNA sensing. cGAS, cGAMP and STING are dynamically regulated by various modifications in response to DNA attacks, such as phosphorylation, ubiquitination, SUMOylation, glutamylation, palmitoylation, and the protein–protein binding in cells.

Candidate Homo sapiens genes, from OCR of the figure and alias matching: SENP2, AMFR, INSIG1, SENP7, ULK2, ULK1, USP13, USP21, DDX41, ENPP1, MUL1, TRIM29, CGAS, TTLL6, TTLL4, RNF185, TRIM14, TRIM38, G3BP1, ZCCHC3, PQBP1, TRIM56, TRIM32, TRIM41, IFI16, RNF5, RNF26, NLRC3, SAR1A, SEC24C
